MNXR147793: R02756

Reaction: NADP(+) + 1-Acyl-sn-glycerol 3-phosphate = Acylglycerone phosphate + NADPH
Not balanced or not checked.
Compounds:
- NADP(+) (MNXM5; chebi:58349), C21H25N7O17P3, charge -3, SMILES NC(=O)C1=CC=C[N+]([C@@H]2O[C@H](COP(=O)([O-])OP(=O)([O-])OC[C@H]3O[C@@H](N4C=NC5=C4N=CN=C5N)[C@H](OP(=O)([O-])[O-])[C@@H]3O)[C@@H](O)[C@H]2O)=C1
- 1-Acyl-sn-glycerol 3-phosphate (MNXM728511; seedM:cpd00517), C4H6O7P*, charge -2, SMILES [*]C(=O)OC[C@@H](O)COP(=O)([O-])[O-]
- Acylglycerone phosphate (MNXM731567; seedM:cpd12300), C4H4O7P*, charge -2, SMILES [*]C(=O)OCC(=O)COP(=O)([O-])[O-]
- NADPH (MNXM738702; chebi:57783), C21H26N7O17P3, charge -4, SMILES NC(=O)C1=CN([C@@H]2O[C@H](COP(=O)([O-])OP(=O)([O-])OC[C@H]3O[C@@H](N4C=NC5=C4N=CN=C5N)[C@H](OP(=O)([O-])[O-])[C@@H]3O)[C@@H](O)[C@H]2O)C=CC1
EC numbers: 1.1.1.101 (acylglycerone-phosphate reductase)

The same reaction in each source database:
- ModelSEED rxn06233 (R02756): NADP + 1-Acyl-sn-glycerol 3-phosphate = NADPH + 2 H+ + Acylglycerone phosphate
